HIST3H2BB: innate immunity interactions
Curated in InnateDB. Organism: Homo sapiens.

HIST1H1B interacts with HIST3H2BB (physical association). anti tag coimmunoprecipitation, epithelial cell, embryonic kidney cell line, PMID 17707232
MYSM1 interacts with HIST3H2BB (physical association). anti tag coimmunoprecipitation, epithelial cell, embryonic kidney cell line, PMID 17707232
RNF2 interacts with HIST3H2BB (physical association). anti bait coimmunoprecipitation, epithelial cell, prostate gland, PMID 24457600; affinity chromatography technology, PMID 24457600